FAM238C (Homo sapiens): relations recorded in Comparative Toxicogenomics Database

FAM238C is affected by aristolochic acid A [PMID 33212167]; benzo[a]pyrene [PMID 27901495]; bisphenol A [PMID 31601247]; butanal [PMID 26079696]; nickel atom [PMID 25583101]; sodium arsenite [PMID 34032870]; valproic acid [PMID 29154799].